Curated lipid reactions of one Homo sapiens enzyme (SwissLipids):

- octanoyl-CoA + H2O => H+ + CoA + octanoate [RHEA:30144]
- H2O + decanoyl-CoA => decanoate + H+ + CoA [RHEA:40060]
- H2O + dodecanoyl-CoA => CoA + H+ + dodecanoate [RHEA:30136]
- tetradecanoyl-CoA + H2O => CoA + H+ + tetradecanoate [RHEA:40120]
- hexadecanoyl-CoA + H2O => CoA + hexadecanoate + H+ [RHEA:16646]
- (9Z)-octadecenoyl-CoA + H2O => H+ + (9Z)-octadecenoate + CoA [RHEA:40140]
- (5Z,8Z,11Z,14Z)-eicosatetraenoyl-CoA + H2O => CoA + (5Z,8Z,11Z,14Z)-eicosatetraenoate + H+ [RHEA:40152]

The entry described above is THEM4 (Acyl-coenzyme A thioesterase THEM4, Q5T1C6), Homo sapiens.